Organism: Escherichia coli O81 (strain ED1a)

Member: Fatty acid oxidation complex subunit alpha, gene fadB (ECED1_4548), UniProt B7N2F2, EC 4.2.1.17, 5.1.2.3, 5.3.3.8, 1.1.1.35
  a (3S)-3-hydroxyacyl-CoA + NAD(+) = a 3-oxoacyl-CoA + NADH + H(+) [RHEA:22432]
  a (3S)-3-hydroxyacyl-CoA = a (2E)-enoyl-CoA + H2O [RHEA:16105]
  a 4-saturated-(3S)-3-hydroxyacyl-CoA = a (3E)-enoyl-CoA + H2O [RHEA:20724]
  (3S)-3-hydroxybutanoyl-CoA = (3R)-3-hydroxybutanoyl-CoA [RHEA:21760]
  a (3Z)-enoyl-CoA = a 4-saturated (2E)-enoyl-CoA [RHEA:45900]
  a (3E)-enoyl-CoA = a 4-saturated (2E)-enoyl-CoA [RHEA:45228]
  Evidence for the pathway: by sequence model
Member: 3-ketoacyl-CoA thiolase, gene fadI (ECED1_2805), UniProt B7MY17, EC 2.3.1.16
  an acyl-CoA + acetyl-CoA = a 3-oxoacyl-CoA + CoA [RHEA:21564]
  Location: Cytoplasm
  Function: Catalyzes the final step of fatty acid oxidation in which acetyl-CoA is released and the CoA ester of a fatty acid two carbons shorter is formed.
  Evidence for the pathway: by sequence model
Member: Fatty acid oxidation complex subunit alpha, gene fadJ (ECED1_2804), UniProt B7MY16, EC 4.2.1.17, 5.1.2.3, 1.1.1.35
  a (3S)-3-hydroxyacyl-CoA = a (2E)-enoyl-CoA + H2O [RHEA:16105]
  a 4-saturated-(3S)-3-hydroxyacyl-CoA = a (3E)-enoyl-CoA + H2O [RHEA:20724]
  a (3S)-3-hydroxyacyl-CoA + NAD(+) = a 3-oxoacyl-CoA + NADH + H(+) [RHEA:22432]
  (3S)-3-hydroxybutanoyl-CoA = (3R)-3-hydroxybutanoyl-CoA [RHEA:21760]
  Location: Cytoplasm
  Function: Catalyzes the formation of a hydroxyacyl-CoA by addition of water on enoyl-CoA. Also exhibits 3-hydroxyacyl-CoA epimerase and 3-hydroxyacyl-CoA dehydrogenase activities.
  Evidence for the pathway: by sequence model

Pathway: fatty acid beta-oxidation (lipid metabolism) in Escherichia coli O81 (strain ED1a).
